MNXR165393: dimethylamine dehydrogenase

Reaction: oxidized [electron-transfer flavoprotein] + dimethylamine + H2O = reduced [electron-transfer flavoprotein] + formaldehyde + methylamine
Not balanced or not checked.
EC numbers: 1.5.8.1 (dimethylamine dehydrogenase)

The same reaction in each source database:
- Rhea 10204: dimethylamine + oxidized [electron-transfer flavoprotein] + H2O + H(+) = methylamine + reduced [electron-transfer flavoprotein] + formaldehyde
